Reaction: Plastoquinol + Zeta-Carotene = Plastoquinone + All-trans-Phytofluene
Not balanced or not checked.

The same reaction in each source database:
- BiGG: Plastoquinol + Zeta-Carotene = All-trans-Phytofluene + Plastoquinone

Names: Phytoene desaturase (2)

Source identifiers: BiGG PDS2
MetaNetX MNXR102436
